Siroheme biosynthesis in Salmonella paratyphi B (strain ATCC BAA-1250 / SPB7)

Class: Porphyrin-containing compound metabolism

Sub-pathway: precorrin-2 from uroporphyrinogen III
Step 1 of 1: Siroheme synthase, gene cysG (SPAB_04328), UniProt A9MT45, EC 2.1.1.107, 1.3.1.76, 4.99.1.4
  uroporphyrinogen III + 2 S-adenosyl-L-methionine = precorrin-2 + 2 S-adenosyl-L-homocysteine + H(+) [RHEA:32459]
  precorrin-2 + NAD(+) = sirohydrochlorin + NADH + 2 H(+) [RHEA:15613]
  siroheme + 2 H(+) = sirohydrochlorin + Fe(2+) [RHEA:24360]
  Function: Multifunctional enzyme that catalyzes the SAM-dependent methylations of uroporphyrinogen III at position C-2 and C-7 to form precorrin-2 via precorrin-1. Then it catalyzes the NAD-dependent ring dehydrogenation of precorrin-2 to yield sirohydrochlorin. Finally, it catalyzes the ferrochelation of sirohydrochlorin to yield siroheme.
  Evidence for the pathway: by sequence model

Sub-pathway: sirohydrochlorin from precorrin-2
Step 1 of 1: Siroheme synthase, gene cysG (SPAB_04328), UniProt A9MT45, EC 2.1.1.107, 1.3.1.76, 4.99.1.4
  uroporphyrinogen III + 2 S-adenosyl-L-methionine = precorrin-2 + 2 S-adenosyl-L-homocysteine + H(+) [RHEA:32459]
  precorrin-2 + NAD(+) = sirohydrochlorin + NADH + 2 H(+) [RHEA:15613]
  siroheme + 2 H(+) = sirohydrochlorin + Fe(2+) [RHEA:24360]
  Function: Multifunctional enzyme that catalyzes the SAM-dependent methylations of uroporphyrinogen III at position C-2 and C-7 to form precorrin-2 via precorrin-1. Then it catalyzes the NAD-dependent ring dehydrogenation of precorrin-2 to yield sirohydrochlorin. Finally, it catalyzes the ferrochelation of sirohydrochlorin to yield siroheme.
  Evidence for the pathway: by sequence model

Sub-pathway: siroheme from sirohydrochlorin
Step 1 of 1: Siroheme synthase, gene cysG (SPAB_04328), UniProt A9MT45, EC 2.1.1.107, 1.3.1.76, 4.99.1.4
  uroporphyrinogen III + 2 S-adenosyl-L-methionine = precorrin-2 + 2 S-adenosyl-L-homocysteine + H(+) [RHEA:32459]
  precorrin-2 + NAD(+) = sirohydrochlorin + NADH + 2 H(+) [RHEA:15613]
  siroheme + 2 H(+) = sirohydrochlorin + Fe(2+) [RHEA:24360]
  Function: Multifunctional enzyme that catalyzes the SAM-dependent methylations of uroporphyrinogen III at position C-2 and C-7 to form precorrin-2 via precorrin-1. Then it catalyzes the NAD-dependent ring dehydrogenation of precorrin-2 to yield sirohydrochlorin. Finally, it catalyzes the ferrochelation of sirohydrochlorin to yield siroheme.
  Evidence for the pathway: by sequence model
